Mechanism by which rSPD promotes in vitro replication of IBRV
Recombinant serralysin metalloproteases D enhances the intracellular replication of infectious bovine rhinotracheitis virus. Longfei Yan, et al. Front Microbiol. 2025;16(NA). PMC12100627, F9

Diagram of the mechanism by which rSPD promotes in vitro replication of IBRV. rSPD and IBRV synergistically activate the NF-kappa B signaling pathway to promote the expression of inflammatory genes (IL-6, IL-8, CCL3, IL-1β, IL-17, S100A8), leading to cellular inflammatory damage. rSPD promotes viral replication by interfering with the JAK–STAT signaling pathway and inhibiting the expression of downstream antiviral effectors (ISG15, OAS2, MX1, RSAD2, IFIT1). The arrows indicate activation, and the blunt-ended lines indicate inhibition. The image was created using the website https://app.biorender.com/

Automatic matches of the figure's words to Homo sapiens gene names (unchecked): TLR4, IRAK1, TRAF6, MYD88, IRAK2, STAT1, TYK2, STAT2, TLR9, CCL3, IL1B, S100A8, IRF9, ISG15, OAS2, MX1, RSAD2, IFIT1
